Organism: Homo sapiens

Components:
MEFV (Pyrin, UniProt O15553)
CASP1 (Caspase-1, UniProt P29466)
PYCARD (Apoptosis-associated speck-like protein containing a CARD, UniProt Q9ULZ3)

Disease: Familial Mediterranean fever [MONDO:0018088]: Familial Mediterranean fever (FMF) is an autoinflammatory disorder characterized by recurrent short episodes of fever and serositis resulting in pain in the abdomen, chest, joints and muscles.
EC: 3.4.22.36
PDB structures: 4cg4, 3j63, 6n1h, 5mmv, 5fna, 2h4y, 3e4c, 1bmq, 1ibc, 1ice, 1rwk, 1rwm, 1rwn, 1rwo, 1rwp, 1rwv, 1rww, 1rwx, 1sc1, 1sc3, 1sc4, 2fqq, 2h48, 2h4w, 2h51, 2h54, 2hbq, 2hbr, 2hby, 2hbz, 3d6f, 3d6h, 3d6m, 3ns7, 5mtk, 6bz9, 6f6r
EMDB maps: EMD-8902, EMD-5830
Evidence: biological system reconstruction evidence based on inference from background scientific knowledge used in manual assertion (ECO:0005547)
References: PMID 16037825, PMID 27911804, PMID 29196474, PMID 29148036, PMID 29718184

Complex: Pyrin inflammasome
Complex Portal accession: CPX-4143
Also called: MEFV inflammasome; CASP1-MEFV inflammasome; CASP1-pyrin inflammasome

A pro-inflammatory thiol protease complex that is up-regulated in response to inactivating modifications of Rho GTPases by various bacterial species (Clostridium difficile, Vibrio parahemolyticus, Clostridium botulinum, Burkholderia cenocepacia and Bordetella pertussis). Primarily acts in myeloid cells. Activating platform for Caspase-1 (CPX-952) through proximity-induced self-cleavage in an ATP-dependent reaction. Activated Caspase-1 cleaves interleukins 1beta (IL1B, P01584) and IL18 (Q14116) releasing the mature cytokines which are involved in a variety of inflammatory processes and is also involved in pyroptosis of macrophages, a special case of cell death, associated with infection by intracellular pathogens where it cleaves GSDMD (P57764). It belongs to the family of Inflammasomes that includes NLRP1 inflammasome (CPX-4082), NLRP3 inflammasome (CPX-4141), NLRC4 inflammasome (CPX-4144) and AIM2 inflammasome (CPX-4142). MEFV/pyrin protein is associated to the Familial Mediterranean fever.

Properties: The Pyrin inflammasome is a multimeric protein complex that typically comprises nucleator (MEFV), adaptor (PYCARD/ASC), and effector (zymogen procaspase-1) subunits. MEFV binds the pyrin domain (PYD) of the subunit PYCARD (ASC) with its PYD. This causes PYCARD (ASC) to convert to a prion-like form and generate long PYCARD (ASC) filaments (or specks) that are crucial to inflammasome activation. Pro-caspase-1 then interacts with PYCARD (ASC) through CARD-CARD interactions and forms its own prion-like filaments that branch off of the PYCARD (ASC) filaments. Sequence alignment and secondary structure predictions allowed identification of four functional units in human MEFV: a pyrin domain (PYD), a zinc finger domain (bBox), a coiled coil (CC) domain and a B30.2/SPRY domain. By contrast, mouse Mefv (Q9JJ26) also contains the PYD bBox and CC, but lacks a B30.2/SPRY domain. The role of the B30.2/SPRY domain in human MEFV is unclear. Human and mouse Pyrin inflammasomes appear to have similar functions.

Gene Ontology: pyroptosis (GO:0070269); positive regulation of inflammatory response (GO:0050729); cysteine-type endopeptidase activity (GO:0004197); positive regulation of interleukin-1 beta production (GO:0032731); pattern recognition receptor signaling pathway (GO:0002221); endopeptidase activator activity (GO:0061133); inflammasome complex (GO:0061702); microtubule (GO:0005874)